RHEA:24632: nitrite reductase [NAD(P)H]

Enzyme classification: EC 1.7.1.4, nitrite reductase [NAD(P)H]
Equation: NH4(+) + 3 NADP(+) + 2 H2O = nitrite + 3 NADPH + 5 H(+)
Left side:
- NH4(+) [ammonium]: CHEBI:28938; formula H4N, charge 1; SMILES [NH4+]
- 3 x NADP(+) [NADP(3−)]: CHEBI:58349; formula C21H25N7O17P3, charge -3; SMILES NC(=O)c1ccc[n+]([C@@H]2O[C@H](COP(=O)([O-])OP(=O)([O-])OC[C@H]3O[C@@H](n4cnc5c(N)ncnc54)[C@H](OP(=O)([O-])[O-])[C@@H]3O)[C@@H](O)[C@H]2O)c1
- 2 x H2O [water]: CHEBI:15377; formula H2O, charge 0; SMILES O
Right side:
- nitrite: CHEBI:16301; formula NO2, charge -1; SMILES O=N[O-]
- 3 x NADPH [NADPH(4−)]: CHEBI:57783; formula C21H26N7O17P3, charge -4; SMILES NC(=O)C1=CN([C@@H]2O[C@H](COP(=O)([O-])OP(=O)([O-])OC[C@H]3O[C@@H](n4cnc5c(N)ncnc54)[C@H](OP(=O)([O-])[O-])[C@@H]3O)[C@@H](O)[C@H]2O)C=CC1
- 5 x H(+) [hydron]: CHEBI:15378; formula H, charge 1; SMILES [H+]
Reaction SMILES (left to right): [H][N+]([H])([H])[H].NC(=O)C1=CC=C[N+]([C@@H]2O[C@H](COP(=O)([O-])OP(=O)([O-])OC[C@H]3O[C@@H](N4C=NC5=C4N=CN=C5N)[C@H](OP(=O)([O-])[O-])[C@@H]3O)[C@@H](O)[C@H]2O)=C1.NC(=O)C1=CC=C[N+]([C@@H]2O[C@H](COP(=O)([O-])OP(=O)([O-])OC[C@H]3O[C@@H](N4C=NC5=C4N=CN=C5N)[C@H](OP(=O)([O-])[O-])[C@@H]3O)[C@@H](O)[C@H]2O)=C1.NC(=O)C1=CC=C[N+]([C@@H]2O[C@H](COP(=O)([O-])OP(=O)([O-])OC[C@H]3O[C@@H](N4C=NC5=C4N=CN=C5N)[C@H](OP(=O)([O-])[O-])[C@@H]3O)[C@@H](O)[C@H]2O)=C1.[H]O[H].[H]O[H]>>O=N[O-].NC(=O)C1=CN([C@@H]2O[C@H](COP(=O)([O-])OP(=O)([O-])OC[C@H]3O[C@@H](N4C=NC5=C4N=CN=C5N)[C@H](OP(=O)([O-])[O-])[C@@H]3O)[C@@H](O)[C@H]2O)C=CC1.NC(=O)C1=CN([C@@H]2O[C@H](COP(=O)([O-])OP(=O)([O-])OC[C@H]3O[C@@H](N4C=NC5=C4N=CN=C5N)[C@H](OP(=O)([O-])[O-])[C@@H]3O)[C@@H](O)[C@H]2O)C=CC1.NC(=O)C1=CN([C@@H]2O[C@H](COP(=O)([O-])OP(=O)([O-])OC[C@H]3O[C@@H](N4C=NC5=C4N=CN=C5N)[C@H](OP(=O)([O-])[O-])[C@@H]3O)[C@@H](O)[C@H]2O)C=CC1.[H+].[H+].[H+].[H+].[H+]
Status: approved, chemically balanced.
Gene Ontology function: GO:0106314 nitrite reductase (NADPH) activity
Cross-references: MetaCyc RXN0-6377; KEGG R00789

Enzymes curated in Swiss-Prot (6 proteins, 5 organisms):
- Aspergillus nidulans (strain FGSC A4 / ATCC 38163 / CBS 112.46 / NRRL 194 / M139) (Emericella nidulans): niiA, Nitrite reductase [NAD(P)H] (P22944)
- Bacillus subtilis (strain 168): nasD, Nitrite reductase [NAD(P)H] (P42435); nasE, Assimilatory nitrite reductase [NAD(P)H] small subunit (P42436)
- Klebsiella oxytoca: nasB, Nitrite reductase [NAD(P)H] large subunit (Q06458)
- Leptosphaeria maculans (Blackleg fungus) (Phoma lingam): NIIA, Nitrite reductase [NAD(P)H] (P43504)
- Neurospora crassa (strain ATCC 24698 / 74-OR23-1A / CBS 708.71 / DSM 1257 / FGSC 987): nit-6, Nitrite reductase [NAD(P)H] (P38681)

Literature: PMID:6457037, PMID:8798648, PMID:8096840
